Hyperplasia, ovarian epithelium leads to Promotion, ovarian adenomas
Key event relationship 1093, AOP-Wiki
Upstream event: Hyperplasia, ovarian epithelium
Downstream event: Promotion, ovarian adenomas

Part of:
- Antiestrogen activity leading to ovarian adenomas and granular cell tumors in the mouse (AOP 165)
- Hypothalamus estrogen receptors activity suppression leading to ovarian cancer via ovarian epithelial cell hyperplasia (AOP 440)